Ppargc1b (MGI:MGI:2444934)
GO-CAM causal activity model. Organism: Mus musculus.

Annotated activities:
- Ppargc1b has protein binding; input Mnat1 [PMID 17276355]